Pathway figure: BK ablation attenuates osteoblast bone formation via integrin pathway
Paper: BK ablation attenuates osteoblast bone formation via integrin pathway. Yinhang Wang, et al. Cell Death Dis. 2019 Oct;10(10):738. PMC6769012, Fig. 6
Candidate Homo sapiens genes, from OCR of the figure and alias matching: SRC, RAF1, RUNX2

Caption: BK protein (preferentially via C-terminus of BKα) binds integrin β1 in osteoblasts. By binding to integrin β1 (probably to stabilize the protein), BK activates the signaling of integrins, such as FAK and ERK, increases transcription factor Runx2 and accelerate osteoblast differentiation and bone formation
